ATF2 regulon
Candida glabrata CBS138, YEASTRACT+

Systematic name: CAGL0D05918g
Targets: 108 genes: 88 with DNA binding evidence, 41 with expression evidence, 21 with both
Sign: positive means that the factor raises the gene's expression

ChIP-seq (direct evidence; PMID 30505294). Strain CBS138. Condition: Iron starvation (YPD + 0.5 M BPS). Genes bound (88):
AHP1, AP5, APE1, AQY1, SMF3, CAGL0A04675g, CAGL0A04697g, CAGL0A04829g, CAGL0B01012g, CAGL0B01100g, CAGL0B02343g, CAGL0B04675g, CCC1, CAGL0D00176g, CAGL0D00484g, CAGL0D04620g, ROX1, CAGL0D06710g, CAGL0E01705g, CAGL0E04070g, CAGL0E04356g, CAGL0E06006g, FET4, CAGL0F00715g, CAGL0F00737g,
CAGL0G02255g, CAGL0G04213g, CAGL0G06798g, GRX4, AFT2, CAGL0H00660g, CAGL0H00704g, CAGL0H03817g, CAGL0H03839g, CAGL0H08371g, CAGL0H08393g, CAGL0H10054g, CAGL0H10076g, CAGL0I01320g, CAGL0I01342g, CAGL0I04026g, CAGL0I04048g, CAGL0I07293g, CAGL0I07315g, CAGL0I07887g, CAGL0J00253g, CAGL0J02750g, CAGL0J02794g, CAGL0J03146g, CAGL0J04026g,
CAGL0J04048g, CAGL0J06050g, CAGL0J07062g, CAN1, CAGL0J08184g, CAGL0J10494g, CAGL0K07007g, CAGL0K07678g, CAGL0K08514g, CAGL0K08734g, CAGL0K10824g, CAGL0K10890g, CAGL0L05742g, TPO4, CAGL0L10934g, CAGL0L11462g, CAGL0L11990g, CAGL0M00902g, CAGL0M02607g, CAGL0M02629g, CAGL0M04213g, CAGL0M05885g, CAGL0M05907g, CAGL0M07942g, CAGL0M11682g,
CAR2, CTA1, DIP5, EPA3, ERG4, HBN1, MRI1, PDR1, SAM1, SIT1, SOD1, YHB1, YPS3

Microarray WT vs TF mutant (indirect evidence; PMID 30505294). Strain CBS138. Condition: YPD + 1mM Seletine. Genes positively regulated (29):
ADE2, APE1, SMF3, CAGL0A04675g, CAGL0B02794g, CAGL0B04675g, GCV1, CAGL0E06006g, CAGL0F00715g, SHM2, CAGL0G02255g, CAGL0G05269g, CAGL0G06798g, CAGL0H00660g, CAGL0H03817g, CAGL0H07887g, CAGL0I01430g, CAGL0I04444g, CAGL0J04048g, CAGL0J04554g, CAGL0K04499g, CAGL0L00429g, CAGL0L05742g, CAGL0M12188g, CAGL0M13717g,
FCY1, HBN1, MET8, MTD1

Microarray WT vs TF mutant (indirect evidence; PMID 30505294). Strain CBS138. Condition: Iron starvation (YPD + 0.5 M BPS). Genes positively regulated (16):
AHP1, CAGL0B04675g, CAGL0D01892g, GCV1, CAGL0E04356g, CAGL0G02255g, CAGL0G06798g, MMT2, CAGL0I07887g, CAGL0J02794g, CAGL0J04048g, CAGL0L00429g, CAGL0L11990g, CAGL0M07942g, HBN1, SOD1

Microarray WT vs TF mutant (indirect evidence; PMID 30505294). Strain CBS138. Condition: YPD + 2mM Cadmium. Genes positively regulated (18):
APE1, SMF3, CAGL0A04675g, CAGL0B04675g, CAGL0E06006g, CAGL0F00715g, CAGL0G02255g, CAGL0G06798g, CAGL0H03817g, CAGL0I07887g, CAGL0J02794g, CAGL0J04048g, CAGL0L05742g, CAGL0M04213g, CAGL0M07942g, CAGL0M14091g, FRDS1, HBN1
